# Straboviridae thymidylate synthase
KEGG ortholog K26047
Symbol: TD
EC: 2.1.1.45

[Functional classification]
* KEGG Orthology (KO) > Brite Hierarchies > Viral protein families > Viral proteins
* Enzymes > 2. Transferases > 2.1  Transferring one-carbon groups > 2.1.1  Methyltransferases > 2.1.1.45  thymidylate synthase
* Viral proteins > dsDNA viruses (phages) > Escherichia phage

[Cross-references]
* GO: 0004799

[References]
* Chu FK et al. Intervening sequence in the thymidylate synthase gene of bacteriophage T4. Proc Natl Acad Sci U S A 81:3049-53 (1984) PMID:6328492
